Pyruvate Dehydrogenase Deficiency (E2) (SMP0000551, PW000527)

Organism: Homo sapiens
Category: Metabolite Pathway / Disease

Steps
1. Transport: Pyruvic acid [Cytosol] => Pyruvic acid [Mitochondrial Matrix]; transporter: Mitochondrial pyruvate carrier 1 (MPC1) in Mitochondrial Matrix
2. Pyruvic acid + Adenosine triphosphate + Hydrogen carbonate => Oxalacetic acid + Phosphate + Adenosine diphosphate; enzyme: Pyruvate carboxylase, mitochondrial (PC); EC 6.4.1.1; in Mitochondrial Matrix
3. Pyruvic acid + Coenzyme A + NAD => Acetyl-CoA + Carbon dioxide + NADH; enzyme: Pyruvate dehydrogenase complex (DLAT, PDHB, DLD, PDHA1); EC 1.2.4.1; in Mitochondrial Matrix
4. Acetyl-CoA + Water + Oxalacetic acid => Coenzyme A + Citric acid; enzyme: Citrate synthase, mitochondrial (CS); EC 2.3.3.1; in Mitochondrial Matrix
5. Citric acid <=> Water + cis-Aconitic acid; enzyme: Aconitate hydratase, mitochondrial (ACO2); EC 4.2.1.3; in Mitochondrion
6. Water + cis-Aconitic acid <=> Isocitric acid; enzyme: Aconitate hydratase, mitochondrial (ACO2); EC 4.2.1.3; in Mitochondrion
7. Isocitric acid + NAD => Carbon dioxide + Oxoglutaric acid + NADH + Hydrogen Ion; enzyme: Isocitrate dehydrogenase (IDH3G, IDH3B, IDH3A); EC 1.1.1.41; in Mitochondrial Matrix
8. Coenzyme A + Oxoglutaric acid + NAD => Succinyl-CoA + Carbon dioxide + NADH + Hydrogen Ion; enzyme: Oxoglutarate dehydrogenase complex (DHTKD1, DLST, DLD); EC 1.2.4.2; in Mitochondrial Matrix
9. Succinyl-CoA + Phosphate + Guanosine diphosphate <=> Succinic acid + Coenzyme A + Guanosine triphosphate; enzyme: Succinyl-CoA ligase (SUCLG2, SUCLG1); in Mitochondrial Matrix
10. Coenzyme Q10 + Succinic acid + FAD <=> Fumaric acid + FADH + QH2; enzyme: Succinate dehydrogenase (SDHC, SDHB, SDHD, SDHA); EC 1.3.5.1; in Mitochondrial Inner Membrane
11. L-Malic acid + NAD <=> Oxalacetic acid + NADH + Hydrogen Ion; enzyme: Malate dehydrogenase, cytoplasmic (MDH1); in Mitochondrial Matrix
12. L-Malic acid <=> Fumaric acid + Water; enzyme: Fumarate hydratase, mitochondrial (FH); EC 4.2.1.2; in Mitochondrial Matrix

Linked pathways
Glutamate Metabolism (SMP0000072) via Oxoglutaric acid; Ketone Body Metabolism (SMP0000071) via Acetyl-CoA; Valine, Leucine, and Isoleucine Degradation (SMP0000032) via Acetyl-CoA; Oxidation of Branched-Chain Fatty Acids (SMP0000030) via Acetyl-CoA; Lysine Degradation (SMP0000037) via Acetyl-CoA; Glycolysis (SMP0000040) via Pyruvic acid; Alanine Metabolism (SMP0000055) via Oxalacetic acid, Oxoglutaric acid; Fatty Acid Metabolism (SMP0000051) via Acetyl-CoA; Urea Cycle (SMP0000059) via Fumaric acid; Aspartate Metabolism (SMP0000067) via Oxalacetic acid, Fumaric acid; Tryptophan Metabolism (SMP0000063) via Acetyl-CoA; Pyruvate Metabolism (SMP0000060) via Pyruvic acid, Oxalacetic acid, Acetyl-CoA; Mitochondrial Electron Transport Chain (SMP0000355) via FADH; Malate-Aspartate Shuttle (SMP0000129) via Oxalacetic acid, Oxoglutaric acid; Gluconeogenesis (SMP0000128) via Oxalacetic acid, Oxoglutaric acid, Pyruvic acid; Tyrosine Metabolism (SMP0000006) via Fumaric acid; Glucose-Alanine Cycle (SMP0000127) via Oxoglutaric acid; Propanoate Metabolism (SMP0000016) via Acetyl-CoA, Succinic acid; Arginine and Proline Metabolism (SMP0000020) via Fumaric acid

Proteins
Mitochondrial pyruvate carrier 1 (MPC1, Q9Y5U8); Succinate dehydrogenase [ubiquinone] flavoprotein subunit, mitochondrial (SDHA, P31040); Succinate dehydrogenase [ubiquinone] cytochrome b small subunit, mitochondrial (SDHD, O14521); Succinate dehydrogenase cytochrome b560 subunit, mitochondrial (SDHC, Q99643); Pyruvate dehydrogenase E1 component subunit beta, mitochondrial (PDHB, P11177); Pyruvate carboxylase, mitochondrial (PC, P11498); Aconitate hydratase, mitochondrial (ACO2, Q99798); Dihydrolipoyllysine-residue succinyltransferase component of 2-oxoglutarate dehydrogenase complex, mitochondrial (DLST, P36957); Succinyl-CoA ligase [GDP-forming] subunit beta, mitochondrial (SUCLG2, Q96I99); Succinyl-CoA ligase [ADP/GDP-forming] subunit alpha, mitochondrial (SUCLG1, P53597); Isocitrate dehydrogenase [NAD] subunit alpha, mitochondrial (IDH3A, P50213); Isocitrate dehydrogenase [NAD] subunit gamma, mitochondrial (IDH3G, P51553); Isocitrate dehydrogenase [NAD] subunit beta, mitochondrial (IDH3B, O43837); Fumarate hydratase, mitochondrial (FH, P07954); Malate dehydrogenase, cytoplasmic (MDH1, P40925); Probable 2-oxoglutarate dehydrogenase E1 component DHKTD1, mitochondrial (DHTKD1, Q96HY7); Pyruvate dehydrogenase E1 component subunit alpha, somatic form, mitochondrial (PDHA1, P08559); Citrate synthase, mitochondrial (CS, O75390); Dihydrolipoyllysine-residue acetyltransferase component of pyruvate dehydrogenase complex, mitochondrial (DLAT, P10515); Dihydrolipoyl dehydrogenase, mitochondrial (DLD, P09622); Succinate dehydrogenase [ubiquinone] iron-sulfur subunit, mitochondrial (SDHB, P21912)

Metabolites
Acetyl-CoA; Adenosine diphosphate; Adenosine triphosphate; Carbon dioxide; Citric acid; Coenzyme A; Coenzyme Q10; FAD; FADH; Fumaric acid; Guanosine diphosphate; Guanosine triphosphate; Hydrogen Ion; Hydrogen carbonate; Isocitric acid; L-Malic acid; NAD; NADH; Oxalacetic acid; Oxoglutaric acid; Phosphate; Pyruvic acid; QH2; Succinic acid; Succinyl-CoA; Water; cis-Aconitic acid

Summary
Pyruvate Dehydrogenase (PDH) Deficiency is an X linked disease where individuals have a reduced number of functioning PDH complexes ultimately affecting the mitochondria’s energy metabolism. In a healthy individual, PDH complex catalyzes the conversion of pyruvate to acetyl coenzyme A, therefore PDH deficiency can cause the accumulation of excess pyruvate and lactic acid. PDH deficiency presents itself in a variety of ways, however since the brain obtains most of it’s energy from aerobic oxidation of glucose, all PDH deficient individuals have some degree of neurological impairment. Other symptoms range from fatal lactic acidosis in the newborns, chronic neurodegenerative conditions, brain lesions, cerebral atrophy and much more. Due to the fatal nature of the disease many with this condition do not live past childhood, however there are some that survive to adolescents and adulthood. Treatments have tried to minimize systemic lactic acid accumulation by feeding patients high fat/low carbohydrate diets. However, this does not reverse neurological structural damage already present and therefore does little to influence the end results.

References
PMID 7853374, PMID 16746382, PMID 9765291, PMID 18502856, PMID 9325289, PMID 171557, PMID 22628558, PMID 2227443, PMID 2748588, PMID 3034892, PMID 2323578, PMID 1702713, PMID 2376596, PMID 16554811, PMID 3174635, PMID 3191998, PMID 8406489, PMID 3693355, PMID 3278312